Regulated entity: CDC42EP2
Type: protein
Organism: Homo sapiens
Identifier: O14613
Protein name: Cdc42 effector protein 2

Curated causal relations that act on it:
- MAPK1 (Mitogen-activated protein kinase 1) acts, with unknown effect, on CDC42EP2 by phosphorylation at Ser101 (RELPDGPsPLLKNAI).
  Evidence (PMID 22028470; Mus musculus): We have optimized a chemical genetic system using analog-sensitive ERK2, a form of ERK2 engineered to use an analog of adenosine 5'-triphosphate (ATP), to tag and isolate ERK2 substrates in vitro. This approach identified 80 proteins phosphorylated by ERK2, 13 of which are known ERK2 substrates. With this improved methodology, we detected 98 sites directly phosphorylated by ERK2 on 80 proteins from NIH 3T3-L1 fibroblasts. Thirteen of these proteins are known substrates and the rest represent previously unknown kinase/substrate interactions. (table1)